Pathway figure: Mechanical stress dampens the CR, resulting in the degeneration of IVDs through the Rho/ROCK pathway
Paper: Excessive mechanical strain accelerates intervertebral disc degeneration by disrupting intrinsic circadian rhythm. Sheng-Long Ding, et al. Exp Mol Med. 2021 Dec;53(12):1911-1923. PMC8741925, F7
Possible Homo sapiens genes, matched automatically to the figure's text: MMP3, RHOA, MMP9, MMP13, ADAMTS4, BMAL1, CLOCK

Caption: Mechanical stress dampens the CR, resulting in IDD through the Rho/ROCK pathway. Excessive mechanical loading on IVDs influenced the cytoskeleton of the NP cells and activated the Rho/Rock pathway, by which the CR of the NP cells was disrupted. This disruption affected the balanced synthesis and degradation of the ECM and resulted in the destruction of the NP cell structures, a decrease in the T2-weighted signal and a decline in DHI, leading to IDD.
